FOSL2 (FOS like 2, AP-1 transcription factor subunit)
Homo sapiens, OmniPath curated transcription factor targets

Targets, with the resources that list them (209):
- H4C9: ENCODE-distal
- PRKAR2B: ENCODE-distal
- MAFK (MAF bZIP transcription factor K): ARACNe-GTEx, DoRothEA, ENCODE-proximal, HOCOMOCO, ReMap
- DLK1: ENCODE-distal
- NOTUM: ENCODE-distal
- ZNF460: ENCODE-distal
- HNRNPR: ENCODE-distal
- NR1D1: ENCODE-proximal
- SUPT4H1: ENCODE-proximal
- GATA1 (GATA binding protein 1): ENCODE-distal
- WDR74: ENCODE-proximal
- IGFBP1: ENCODE-proximal
- CD7: ENCODE-distal
- MDP1 (magnesium dependent phosphatase 1): ENCODE-proximal
- CDC7: ENCODE-proximal
- LRG1: ENCODE-distal
- TINF2: ENCODE-proximal
- DEUP1: ENCODE-distal
- VAT1L: ENCODE-distal
- TNFRSF12A (TNF receptor superfamily member 12A): ENCODE-proximal
- PCK1: ENCODE-proximal
- ICAM4: ENCODE-distal
- ZNF805: ENCODE-distal
- GTPBP2: ENCODE-distal
- LMNA: DoRothEA, ENCODE-proximal, HOCOMOCO, JASPAR, ReMap
- SIVA1: ENCODE-proximal
- H3C3: ENCODE-distal
- SPHK1 (sphingosine kinase 1): DoRothEA, ENCODE-proximal, JASPAR, ReMap
- SLC7A5P2: ENCODE-proximal
- RPL13A: ENCODE-distal
- ZBTB35 (zinc finger and BTB domain containing 35): ENCODE-distal
- NOP53: ENCODE-distal
- CLIC1: ENCODE-proximal
- RO60 (Ro60, Y RNA binding protein): ENCODE-distal
- AHSG: ENCODE-proximal
- PRMT5: ENCODE-proximal
- ZNF587 (zinc finger protein 587): ENCODE-distal
- GAPDH: ENCODE-distal
- CTAG2 (cancer/testis antigen 2): ENCODE-distal
- PSMA6: ENCODE-proximal
- CLU: CollecTRI, DoRothEA, DoRothEA-A, ENCODE-proximal, HTRI, HTRIdb, TRRUST; PMID 10406964
- ASPSCR1: DoRothEA, ENCODE-distal, ReMap
- MTRNR2L1: ENCODE-proximal
- H2BC5 (H2B clustered histone 5): ENCODE-distal
- KPNB1: ENCODE-distal
- PRKCB: ENCODE-distal
- CD4: ENCODE-distal
- OPA1: ENCODE-distal
- DAGLB: DoRothEA, ENCODE-proximal, ReMap
- UBASH3A: ENCODE-distal
- VIP: PAZAR; PMID 10464293
- ZNF512B: ENCODE-proximal
- TRIB1 (tribbles pseudokinase 1): ENCODE-proximal
- DHRS1 (dehydrogenase/reductase 1): ENCODE-proximal
- C1R: ENCODE-distal
- BCL6: ARACNe-GTEx, CollecTRI, DoRothEA, HOCOMOCO, TRRUST; PMID 22493372
- IVL: CollecTRI, DoRothEA, DoRothEA-A, HTRI, HTRIdb, NTNU.Curated, TRRUST; PMID 10816578, 11254751
- SEPTIN9: DoRothEA, ENCODE-proximal, ReMap
- NDC1: ENCODE-distal
- ITPRID2: ENCODE-distal
- FZD2: ENCODE-distal
- CIAO1: ENCODE-proximal
- RIPOR3: ENCODE-distal
- IBSP: CollecTRI, DoRothEA, NTNU.Curated, TRRUST; PMID 18088579, 22492284, 23485603
- NLE1: ENCODE-proximal
- ACSM3: ENCODE-distal
- ERBB3: ENCODE-distal
- PLAUR: ARACNe-GTEx, CollecTRI, DoRothEA, DoRothEA-A, HTRI, HTRIdb, NTNU.Curated, TRRUST; PMID 11234878, 15040011
- GAGE12F: ENCODE-distal
- FDFT1: ENCODE-distal
- SREBF2: ENCODE-proximal
- UNC45B: ENCODE-proximal
- SLC39A5: ENCODE-distal
- H2BC6 (H2B clustered histone 6): ENCODE-distal
- RHBDF2: ENCODE-proximal
- ACSL3: ENCODE-proximal
- PPP2R5C: ENCODE-distal
- F3: ENCODE-proximal
- TIMP1: CollecTRI, DoRothEA, NTNU.Curated, TRRUST; PMID 11337499
- LUZP4: ENCODE-distal
- NOP9: ENCODE-proximal
- CD226: ENCODE-distal
- PXT1: ENCODE-proximal
- APC2: ENCODE-distal
- BCAR1: DoRothEA, ENCODE-proximal, HOCOMOCO, JASPAR, ReMap
- HCFC1R1: ENCODE-proximal
- PPL: ENCODE-proximal
- NFE2: ENCODE-distal
- CCL20 (C-C motif chemokine ligand 20): ENCODE-proximal
- THOC6: ENCODE-proximal
- IL5: CollecTRI, CytReg, DoRothEA, TRRUST; PMID 10491186
- MYB: CollecTRI, DoRothEA, ENCODE-distal, TRRUST; PMID 22493372
- SLC40A1: ENCODE-distal
- SLC18A2: ENCODE-distal
- TLCD3B (TLC domain containing 3B): ENCODE-distal
- COG1: ENCODE-proximal
- PCSK5 (proprotein convertase subtilisin/kexin type 5): ENCODE-distal
- NUSAP1: ENCODE-distal
- MTF2: ENCODE-distal
- ZNF175: ENCODE-distal
- GAGE4: ENCODE-distal
- TKTL1: ENCODE-distal
- SLC13A3 (solute carrier family 13 member 3): ENCODE-distal
- GMPS: ENCODE-distal
- HOXC10: ENCODE-distal
- MTRNR2L8: ENCODE-proximal
- UBAC1: ENCODE-distal
- SELL: ENCODE-distal
- AFAP1L2: ENCODE-distal
- KDM5B (lysine demethylase 5B): ENCODE-distal
- CBX5: ENCODE-distal
- NEK2: ENCODE-proximal
- CARS1: ENCODE-distal
- SLC4A1: ENCODE-distal
- MDM2: CollecTRI, DoRothEA, TRRUST; PMID 22493372
- MAGEA2B (MAGE family member A2B): ENCODE-distal
- RHD: ENCODE-distal
- CLASP2: ENCODE-distal
- CARHSP1: ENCODE-proximal
- VAMP5: ENCODE-proximal
- SULT2A1: ENCODE-distal
- ZC3H12D: ENCODE-proximal
- SKP1: ENCODE-distal
- ICAM5: ENCODE-distal
- USP20: ENCODE-distal
- ARHGAP45: ENCODE-distal
- GAGE2C (G antigen 2C): ENCODE-distal
- LRRC61: ENCODE-distal
- FOSL1 (FOS like 1, AP-1 transcription factor subunit): ARACNe-GTEx, CollecTRI, DoRothEA, DoRothEA-A, FANTOM4, JASPAR, NTNU.Curated, SIGNOR, TRRUST; PMID 13679379
- NUDT3: ENCODE-distal
- GAGE1: ENCODE-distal
- C1orf198: ENCODE-proximal
- VWDE: ENCODE-distal
- CCR4: CollecTRI, DoRothEA, IntAct, NTNU.Curated, TRRUST; PMID 18071306, 22493372
- H1-3: ENCODE-distal
- TGFBR2: ENCODE-proximal
- SAP25: ENCODE-proximal
- SAMSN1: ENCODE-distal
- PAGE1: ENCODE-distal
- MAGEA12: ENCODE-distal
- FOSL2 (FOS like 2, AP-1 transcription factor subunit): ENCODE-proximal
- SCFD1 (sec1 family domain containing 1): ENCODE-proximal
- TEX15 (testis expressed 15, meiosis and synapsis associated): ENCODE-distal
- ECD: ENCODE-distal
- CXADR: ENCODE-distal
- PDIK1L: ENCODE-distal
- HCFC1: ENCODE-distal
- KRT18: DoRothEA, ENCODE-proximal, ReMap
- H1-1: ENCODE-distal
- TGFB1: CollecTRI, CytReg, DoRothEA, NTNU.Curated, TRRUST; PMID 10843986, 16327802, 20427335
- CTSH: ENCODE-distal
- LRPPRC: ENCODE-distal
- UBXN4 (UBX domain protein 4): ENCODE-proximal
- SBK1: ENCODE-distal
- MTRNR2L4: ENCODE-distal
- CSAG1: ENCODE-distal
- AJUBA: ENCODE-proximal
- RTN4: DoRothEA, ENCODE-proximal, HOCOMOCO, JASPAR, ReMap
- UBR4: ENCODE-distal
- TMEM127: ENCODE-proximal
- GAGE2D (G antigen 2D): ENCODE-distal
- DYNLRB1: ENCODE-proximal
- SERPINA1: ENCODE-distal
- ANKRD30BL: ENCODE-proximal
- NBPF1 (NBPF member 1): ENCODE-proximal
- HOXC6: ENCODE-distal
- SLC16A3: ENCODE-proximal
- NUP153 (nucleoporin 153): ENCODE-distal
- NR0B2: ENCODE-proximal
- GSPT1: ENCODE-proximal
- APOL4: ENCODE-distal
- H2AC8: ENCODE-distal
- IPO4: ENCODE-proximal
- BRCA1: CollecTRI, DoRothEA, ENCODE-distal, IntAct, NTNU.Curated, TRRUST; PMID 17434164, 23339184
- UBC: DoRothEA, ENCODE-proximal, ReMap
- RPL9P8: ENCODE-distal
- MPV17: ENCODE-proximal
- ITGB1BP1: ENCODE-distal
- ID1 (inhibitor of DNA binding 1): ENCODE-proximal
- KCNH2: ENCODE-distal
- ARL4A: ENCODE-distal
- HDAC1: ENCODE-distal
- MAP2K3: ENCODE-proximal
- PIK3CG: ENCODE-distal
- EZH2: ENCODE-distal
- PMF1: ENCODE-proximal
- MTRNR2L2: ENCODE-proximal
- MAGEA3: ENCODE-distal
- GPR162: ENCODE-distal
- DHRS2: ENCODE-proximal
- FUT8 (fucosyltransferase 8): ENCODE-distal
- H2AC6: ENCODE-distal
- NOS2: CollecTRI, DoRothEA, HOCOMOCO, TRRUST; PMID 12788789
- MUC5B: PAZAR; PMID 15262961
- SRRM1: ENCODE-distal
- SFRP1: ENCODE-distal
- OSBPL10: DoRothEA, ENCODE-distal, ReMap
- GTSF1 (gametocyte specific factor 1): ENCODE-distal
- EBI3: ENCODE-distal
- XPO4: ENCODE-distal
- KLF1: ENCODE-distal
- UGT2B15: CollecTRI, DoRothEA, DoRothEA-A, HTRI, HTRIdb, IntAct, TRRUST; PMID 19487245
- PRMT1: ENCODE-distal
- HOXB9: ENCODE-distal
- KCTD20: ENCODE-proximal
- TMEM216: ENCODE-proximal
- H1-6: ENCODE-distal
- SPN: ENCODE-distal
- MYEOV: ENCODE-distal
